A KEGG ortholog group

Pathways
  Biofilm formation - Pseudomonas aeruginosa (map02025)

Functional classification
  KEGG Orthology (KO) > Brite Hierarchies > RNA family > Non-coding RNAs
  Non-coding RNAs > Other RNA > Unclassified

The ortholog described above: small regulatory RNA RsmY
KEGG ortholog K20969
Symbol: rsmY

Genes in model organisms
  Pseudomonas aeruginosa PAO1: rsmY

References
  Ryan WJ et al. GacS-dependent regulation of polyhydroxyalkanoate synthesis in Pseudomonas putida CA-3. Appl Environ Microbiol 79:1795-802 (2013) doi:10.1128/AEM.02962-12
